Organism: Mus musculus
Source: PhosphoSitePlus regulatory sites

Modified sites with a known effect (1):
- S250 phosphorylation: KTFLPKMsEMCEVLV | domain dNK | function: enzymatic activity, induced | process: apoptosis, inhibited; signaling pathway regulation | note: ATP synthesis and mitochondria were rescued; phosphorylation rescued ubiquinone reductase activity of Complex I, maintained neurotransmitter release at NMJ | PMID 24652937

Protein: Ndufa10 (NADH:ubiquinone oxidoreductase subunit A10)
Protein type: EC 1.6.5.3; EC 1.6.99.3; Energy Metabolism - oxidative phosphorylation; Mitochondrial; Oxidoreductase
UniProt: Q99LC3
